Drug: Ulimorelin (USAN/INN)
KEGG drug D09981

Properties:
- Formula: C30H39FN4O4
- Exact mass: 538.2955
- Mol weight: 538.65

Efficacy:
- Laxative, Growth hormone secretagogue receptor (GHSR) agonist

Targets:
- GHSR

Pathways of the targets:
- Neuroactive ligand-receptor interaction (hsa04080)

Classification:
- Target-based classification of drugs > G Protein-coupled receptors > Rhodopsin family > Ghrelin > GHSR

Comment:
- Treatment of gastrointestinal motility disorders
- Chemical structure group: DG01338

Cross-references:
- CAS: 842131-33-3
- PubChem: 135626702
- LigandBox: D09981
